Flow diagram illustrating 14-3-3/Bad interaction
Phosphorylation-Dependent Interaction with 14-3-3 in the Regulation of Bad Trafficking in Retinal Ganglion Cells. Xiangjun Yang, et al. Invest Ophthalmol Vis Sci. ;49(6):2483-2494. PMC2494876, F8

Flow diagram illustrating 14-3-3/Bad interaction. By controlling the subcellular localization and function of Bad in a phosphorylation-dependent manner, 14-3-3 proteins constitute an important regulatory pathway of RGC death signaling during glaucomatous neurodegeneration. Although phosphorylated Bad normally remains sequestered in the cytoplasm by 14-3-3 scaffold, phosphorylation of 14-3-3 and dephosphorylation of Bad in ocular hypertensive eyes lead to translocation of this proapoptotic protein to mitochondria. Findings of this study support that the maintenance of the 14-3-3/Bad interaction in the cytoplasm by treatments inhibiting 14-3-3 phosphorylation and Bad dephosphorylation may increase RGC survival in ocular hypertensive eyes.

Candidate Homo sapiens genes, from OCR of the figure and alias matching: MAPK9, PPP3R2, PPP3CB, YWHAQ, MAPK8, PPP3CC, MAPK10, PPP3R1, BAD, PPP3CA
